Pathway figure: Successive steps in paediatric bone tumour progression
Paper: Hippo/YAP Signaling Pathway: A Promising Therapeutic Target in Bone Paediatric Cancers?. Sarah Morice, et al. Cancers (Basel). 2020 Mar;12(3):645. PMC7139637, F2
Candidate Homo sapiens genes, from OCR of the figure and alias matching: YY1AP1

Caption: Successive steps in paediatric bone tumour progression. Hypothetical implication of the YAP signaling pathway. YAP (yes-associated transcription factor coactivator) plays a major role at various crucial steps during tumor progression. In pediatric bone tumors, the Hippo signaling pathway may be involved in primary tumor growth, tumor angiogenesis, epithelial-mesenchymal transition, intravasation, extravasation, cell survival, and metastatic dissemination.
